A compound

Properties:
* Formula: C24H34O6
* Exact mass: 418.2355
* Mol weight: 418.52

Classification:
* Phytochemical compounds > Phenylpropanoids > Lignans > Lignans

Name of this compound: Phyllanthin
KEGG compound C10746

Cross-references:
* CAS: 10351-88-9
* PubChem: 12929
* KNApSAcK: C00000706
* NIKKAJI: J1.896.977G
